MNXR123953: L-homoserine lactone:proton antiport

Reaction: PMF [side 1] + L-homoserine lactone [side 2] = PMF [side 2] + L-homoserine lactone [side 1]
Mass and charge balanced. Transport between compartments.
Compounds:
- PMF (MNXM01; mnx:PMF), H, charge 1, SMILES [H+]
- L-homoserine lactone (MNXM1834; chebi:58633), C4H8NO2, charge 1, SMILES [NH3+][C@H]1CCOC1=O

The same reaction in each source database:
- MetaCyc TRANS-RXN-242A (L-homoserine lactone:proton antiport): L-homoserine lactone [inside] + H+ [outside] <=> L-homoserine lactone [outside] + H+ [inside]
- Rhea 28999: homoserine lactone(in) + H(+)(out) = homoserine lactone(out) + H(+)(in)
- ModelSEED rxn29089 (TRANS-RXN-242A.cp): H+ [outside] + 2-Aminobutan-4-olide [inside] = H+ [inside] + 2-Aminobutan-4-olide [outside]
- ModelSEED rxn44739 (L-homoserine lactone:proton antiport): H+ [outside] + L-Homoserine lactone [inside] = H+ [inside] + L-Homoserine lactone [outside]
